Pathway: L-isoleucine biosynthesis
Organism: Salmonella newport (strain SL254)

Class: Amino-acid biosynthesis

Sub-pathway: L-isoleucine from 2-oxobutanoate
Step 2 of 4: Ketol-acid reductoisomerase (NADP(+)), gene ilvC (SNSL254_A4191), UniProt B4SZ22, EC 1.1.1.86
  (2R)-2,3-dihydroxy-3-methylbutanoate + NADP(+) = (2S)-2-acetolactate + NADPH + H(+) [RHEA:22068]
  (2R,3R)-2,3-dihydroxy-3-methylpentanoate + NADP(+) = (S)-2-ethyl-2-hydroxy-3-oxobutanoate + NADPH + H(+) [RHEA:13493]
  Cofactors: Mg(2+)
  Evidence for the pathway: by sequence model
Step 3 of 4: Dihydroxy-acid dehydratase, gene ilvD (SNSL254_A4186), UniProt B4SZ17, EC 4.2.1.9
  (2R)-2,3-dihydroxy-3-methylbutanoate => 3-methyl-2-oxobutanoate + H2O [RHEA:24809]
  (2R,3R)-2,3-dihydroxy-3-methylpentanoate => (S)-3-methyl-2-oxopentanoate + H2O [RHEA:27694]
  Cofactors: [2Fe-2S] cluster, Mg(2+)
  Function: Functions in the biosynthesis of branched-chain amino acids. Catalyzes the dehydration of (2R,3R)-2,3-dihydroxy-3-methylpentanoate (2,3-dihydroxy-3-methylvalerate) into 2-oxo-3-methylpentanoate (2-oxo-3-methylvalerate) and of (2R)-2,3-dihydroxy-3-methylbutanoate (2,3-dihydroxyisovalerate) into 2-oxo-3-methylbutanoate (2-oxoisovalerate), the penultimate precursor to L-isoleucine and L-valine, respectively.
  Evidence for the pathway: by sequence model
